Caption: Aerobactin biosynthetic pathway. IucA generates 3S-citryl-ahLys, which serves as the substrate for IucC to produce aerobactin with an achiral citryl backbone. ahLys-N6-acetyl-N6-hydroxy-L-lysine
Paper: Targeting Siderophore Biosynthesis to Thwart Microbial Growth. Beatriz M. Rocha, et al. Int J Mol Sci. 2025 Apr;26(8). PMC12026967, F6
Pathway figure: Aerobactin biosynthetic pathway
